Text mining of the figure suggests these Homo sapiens genes: DDR1, DDR2, DDO

Caption: Schematic representation of the DNA damage response (DDR). Cells are constantly exposed to various environmental or endogenous genotoxic agents. Through the DDR pathway, the DNA damage is recognized by sensor protein complexes. The accumulation of DNA damage provokes various cellular events, including cell cycle arrest, DNA repair, cellular senescence, or cell death. The DDR plays a key role in the genomic stability that protects cells from tumorgenesis. UV, ultraviolet; IR, ionizing radiation; ROS, reactive oxygen species.
Paper: Homeodomain-Interacting Protein Kinase-2: A Critical Regulator of the DNA Damage Response and the Epigenome. Yuki Kuwano, et al. Int J Mol Sci. 2016 Oct;17(10):1638. PMC5085671, Figure 1
Pathway figure: Schematic representation of the DNA damage response (DDR)
